Pathway figure: How FGF23 can induce cardiomyocyte hypertrophy
Paper: Uremic Cardiomyopathy: A New Piece in the Chronic Kidney Disease-Mineral and Bone Disorder Puzzle. Paulo G. de Albuquerque Suassuna, et al. Front Med (Lausanne). 2018;5:206. PMC6066558, F3
Possible Homo sapiens genes, matched automatically to the figure's text: NFATC3, PPP3CB, PPP3R2, PPP3CA, PPP3R1, NFAT5, PPP3CC, NFATC2, NFATC4, PLCG2, FGFR4, PLCG1, FGF23, NFATC1

Caption: Schematic representation of how FGF23 can induce cardiomyocyte hypertrophy. The high circulating FGF23 levels in CKD patients can activate FGFR4 in cardiac myocytes and, through calcineurin/NFAT signaling pathway, activates cardiac remodeling genes, leading to hypertrophy and fibrosis. On the other hand, FGFR4 blockade by anti-FGFR4 can attenuate cardiac hypertrophy. FGF23, Fibroblast growth factor 23; FGFR4, type 4 Fibroblast growth factor 23 receptor; PLCγ, Phospholipase Cγ; NFAT, Nuclear factor of activated T-cells. Adapted from Grabner et al. ().
